very long chain fatty acid biosynthesis II

Organisms with evidence: Arabidopsis thaliana, Brassica napus, Limnanthes alba
Source: PlantCyc 17.0

Identifier: PWY-7036
Pathway class: Fatty Acid Biosynthesis
Linked pathways: stearoyl-CoA -> stearate biosynthesis II (bacteria and plants)
Expected taxonomic range: Eukaryota; Bacteria
References: PMID 16950653, 14581464, 16730802, 16980694, 10907783, 11341960, 11113186

Summary:
General Background Fatty acids are carboxylic acids with a long unbranched aliphatic tail. Even though fatty acids derived from natural fats and oils are usually at least 8 carbon atoms long, carboxylic acids as short as n-butanoate (4 carbon atoms) are considered to be fatty acids. Fatty acids are often classified into four groups by their lengths: Short-chain fatty acids (SCFA) are fatty acids with aliphatic tails of fewer than six carbons. Medium-chain fatty acids (MCFA) are fatty acids with aliphatic tails of 6-12 carbons. Long-chain fatty acids (LCFA) are fatty acids with aliphatic tails of 13-21 carbons. Very-long-chain fatty acids (VLCFA) are fatty acids with aliphatic tails of 22 carbons or longer. Very-long-chain fatty acids are components of eukaryotic cells and are involved in many different physiological functions in different organisms. They are abundant in some tissues, for example as constituents of myelin in the brain or of storage triacylglycerols in plant seeds, and are components of plant cuticular waxes [PMID 14581464] (see cuticular wax biosynthesis), of sphingolipids [PMID 16730802], and of the lipid barrier of the skin. They are also involved in the pathways for protein trafficking and for the synthesis of the glycosylphostphatidylinositol (GPI) lipid anchor [PMID 16980694]. About This Pathway VLCFAs are synthesized in eukaryotes in the endoplasmic reticulum (ER) by a membrane-bound enzyme complex known as the elongase [PMID 10907783]. This complex catalyzes the sequential additions of C2 moieties from malonyl-CoA to preformed C18 acyl groups derived from the de novo fatty acid biosynthesis pathway. Each elongation cycle is composed of 4 reactions: condensation of a long-chain acyl-CoA and malonyl-CoA to form a 3-oxoacyl-CoA, reduction to a 3-hydroxyacyl-CoA, dehydration to a trans-2-enoyl-CoA, and a final reduction to yield a chain-elongated fatty acyl-CoA [PMID 16950653, 16564093]. While the reactions catalyzed by the elongase are similar to those of de novo fatty acid biosynthesis (see palmitate biosynthesis I (animals) and palmitate biosynthesis II (bacteria and plants)), there are several differences between the elongase complex and the fatty acid synthase (FAS) complex. In animals and yeast all of the functions of FAS are present in either one (mammals) or two (yeast) large multidomain subunits (see human fatty acid synthase and yeast fatty acid synthase). The elongase, on the other hand, is composed of four enzymes that catalyze independent reactions, similarly to the bacterial/plants FAS systems. In addition, the elongase always utilizes malonyl-CoA as the C2 donor unit, while FAS uses either malonyl-CoA (in yeast and animals) or amlonyl-[acp] in bacteria and plants. The elongase accepts long-chain fatty acids [usually palmitate(C16) or stearate (C18)] made by the cytosolic fatty acid synthase complex, and produces arachidate (C20), behenate (C22), lignocerate (C24), cerotate (26) or even longer acids. The four enzymes that form the elongase complex are very-long-chain 3-oxoacyl-CoA synthase or condensing enzyme [PMID 11341960], very-long-chain 3-oxoacyl-CoA reductase, very-long-chain 3-hydroxyacyl-CoA dehydratase and very-long-chain enoyl-CoA reductase. While only one enzyme catalyzes each of the last three reactions of the cycle (respectively), the first step (the condensation of the 2 carbons from malonyl-CoA to the nascent acyl-CoA) is catalyzed by several different enzymes, each of which has a different preference for its substrates (for example, in yeast both the ELO2 and ELO3 genes encode condensing enzymes that participate in the elongase complex). These enzymes, which are also the rate-limiting step in the cycle, thus determine the length of the final acyl-CoA produced by the complex they participate in [PMID 11113186].

Reactions in order:
1. stearoyl-CoA + malonyl-CoA + H+ => 3-oxoicosanoyl-CoA + CO2 + coenzyme A (EC 2.3.1.199; RXN-13294)
   enzyme: 3-oxo-arachidoyl-CoA synthase [Arabidopsis thaliana], encoded by FAE1 (AT4G34520); evidence: PMID 11341960, 7734965, 9263455, 9211877, 16765910, 16449229, 12135493. Note: The seeds of Arabidopsis thaliana contain approximately 28% (w/w of total fatty acids) of very-long-chain fatty acids (VLCFAs), and the most common of those is gondoate (20:1). VLCFAs are synthesized as acyl-CoAs by the endoplasmic reticulum-localized elongase multiprotein complex. The so-called "condensing enzymes" are components of the elongase complex that catalyze the first reaction of the elongase cycle in which the two carbons that originate from malonyl-CoA are condensed to the growing acyl-CoA moiety. Studies have shown that in yeast two different condensing enzymes participate in the elongase complex, each with different specificity for the length of the acyl moiety. In Arabidopsis thaliana there appear to be even more enzymes that fulfil this role. 20 putative genes encoding for such enzymes have been identified. The FAE1 gene from Arabidopsis thaliana encodes a seed-specific elongase condensing enzyme that acts in conjunction with the 3-keto and trans-2,3-enoyl reductases of the elongase system. The enzyme was expressed in Saccharomyces cerevisiae as a His6-N-terminal fusion protein, solubilized, and purified to near homogeneity. The enzyme is active on both saturated and mono-unsaturated acyl-CoAs of 16 and 18 carbons, but its preferred substrate is oleoyl-CoA (C18:1), resulting in the production of CPD-14291 (C20:1) at the end of the cycle ((13Z)-docosenoyl-CoA (C22:1) is a minor product) [PMID 9263455, 12135493, 16765910]. Even though FAE1 is not homologous to the G-15115 and G-15116 enzymes from yeast, expression of the Arabidopsis gene in yeat rescues the lethality of an G-15115/G-15116 yeast double mutant. Introduction of FAE1 alone into tissues of Arabidopsis and tobacco where significant quantities of VLCFAs are not found naturally was sufficient for the production and accumulation of VLCFAs [PMID 9263455].
   enzyme: 3-oxo-arachidoyl-CoA synthase [Arabidopsis thaliana], encoded by KCS1 (AT1G01120); evidence: PMID 10074711, 9263455, 9211877, 16765910. Note: The seeds of Arabidopsis thaliana contain approximately 28% (w/w of total fatty acids) of very-long-chain fatty acids (VLCFAs), and the most common of those is gondoate (20:1). VLCFAs are synthesized as acyl-CoAs by the endoplasmic reticulum-localized elongase multiprotein complex. The so-called "condensing enzymes" are components of the elongase complex that catalyze the first reaction of the elongase cycle in which the two carbons that originate from malonyl-CoA are condensed to the growing acyl-CoA moiety. Studies have shown that in yeast two different condensing enzymes participate in the elongase complex, each with different specificity for the length of the acyl moiety. In Arabidopsis thaliana there appear to be even more enzymes that fulfil this role. 20 putative genes encoding for such enzymes have been identified. The KCS1 gene from Arabidopsis thaliana was expressed in yeast and its function as a fatty acid elongase condensing enzyme confirmed. In elongation assays performed in yeast microsomes KCS1 showed greatest activity toward C18:0-CoA and had some activity with 20:0, 22:0, and 24:0 substrates. The analysis of a KCS1 mutant demonstrated large decreases in C26 to C30 wax alcohols and aldehydes, showing involvement of the KCS1 gene in very long chain fatty acid and wax biosynthesis in vegetative tissues. When the KCS1 gene was cloned with a His6 tag and purified, it was found that the purified enzyme was most active with 16:0, 16:1, 18:0, and 20:0, but had very little activity with 18:1 and acyl chains longer than C20. Taken together with the earlier findings, KCS1 likely catalyzes early elongation steps in wax biosynthesis.
2. 3-oxoicosanoyl-CoA + NADPH + H+ => (3R)-3-hydroxy-arachidoyl-CoA + NADP+ (EC 1.1.1.330; RXN-13298)
   enzyme: 3-oxo-arachidoyl-CoA reductase [Arabidopsis thaliana], encoded by KCR1 (AT1G67730). Note: Very-long-chain fatty acids (VLCFAs) are synthesized as acyl-CoAs by the endoplasmic reticulum-localized elongase multiprotein complex. The KCR1 gene from Arabidopsis thaliana col is a homolog of the IFA38 gene from the yeast Saccharomyces cerevisiae and encodes one of the elongase proteins - very-long-chain 3-oxoacyl-CoA reductase. Complementation of the yeast IFA38 mutant by the Arabidopsis gene restored heterologous elongase activity similar to the native yeast gene. Complete loss of KCR1 function results in embryo lethality. Suppressed KCR activity, obtained by RNA interference, results in a reduction of cuticular wax load and affects VLCFA composition of sphingolipids, seed triacylglycerols, and root glycerolipids.
3. (3R)-3-hydroxy-arachidoyl-CoA => (2E)-icos-2-enoyl-CoA + H2O (EC 4.2.1.134; RXN-13302)
   enzyme: 3-hydroxy-arachidoyl-CoA dehydratase [Arabidopsis thaliana], encoded by PAS2 (AT5G10480); located in endoplasmic reticulum membrane; evidence: PMID 20145257, 18799749. Note: Very-long-chain fatty acids (VLCFAs) are synthesized as acyl-CoAs by the endoplasmic reticulum-localized elongase multiprotein complex. The PAS2 gene from Arabidopsis thaliana col is a homolog of the PHS1 gene from the yeast Saccharomyces cerevisiae and encodes one of the elongase proteins - very-long-chain 3-hydroxyacyl-CoA dehydratase. Very-long-chain fatty acids are involved in developmental patterning in Arabidopsis. Complete loss of PAS2 is embryo lethal. However, PAS2 mutants that have leaky alleles (that still produce a small amount of wild-type protein) accumulate 3-hydroxy-acyl-CoA intermediates and suffer from developmental defects. The mutants were characterized by a general reduction of VLCFA pools in seed storage triacylglycerols, cuticular waxes, and complex sphingolipids. Expression of yeast PHS1 in the mutant complemented the developmental defects and prevented the accumulation of long chain bases. Conversely, expression of the PAS2 protein in PHS1 yeast mutant eliminated the cytokinesis defects and sphingolipid long chain base overaccumulation that are typical to that mutant. PAS2 is associated in the endoplasmic reticulum with the enoyl-CoA reductase CER10, the fourth enzyme of the elongase complex.
4. (2E)-icos-2-enoyl-CoA + NADPH + H+ => arachidoyl-CoA + NADP+ (EC 1.3.1.93; RXN-13306)
   enzyme: trans-arachidon-2-enoyl-CoA reductase [Arabidopsis thaliana], encoded by CER10 (AT3G55360). Note: Very-long-chain fatty acids (VLCFAs) are synthesized as acyl-CoAs by the endoplasmic reticulum-localized elongase multiprotein complex. The CER10 gene from Arabidopsis thaliana is a homolog of the G-15113 gene from the yeast Saccharomyces cerevisiae and encodes one of the elongase proteins - very-long-chain enoyl-CoA reductase. Heterologous expression of the Arabidopsis gene in yeast resulted in complementation of the temperature-sensitive phenotype of the yeast G-15113 mutant. The Arabidopsis protein was even shown to interact physically with the Elo2p and Elo3p components of the yeast elongase complex. Analysis of CER10 mutants indicated that the enzyme is required for VLCFAs biosynthesis in the plant. Absence of the enzyme activity resulted in a reduction in the synthesis of all the VLCFA containing lipids, including cuticular waxes, seed triacylglycerols, and sphingolipids. Disruptions in the CER10 gene have profound effects on shoot growth and morphogenesis, largely as a result of the defect in sphingolipids synthesis.
5. arachidoyl-CoA + malonyl-CoA + H+ => 3-oxobehenoyl-CoA + CO2 + coenzyme A (EC 2.3.1.199; RXN-13295)
   enzyme: 3-oxo-behenyl-CoA synthase [Arabidopsis thaliana], encoded by KCS1 (AT1G01120); evidence: PMID 10074711, 9263455, 9211877, 16765910. Note: The seeds of Arabidopsis thaliana contain approximately 28% (w/w of total fatty acids) of very-long-chain fatty acids (VLCFAs), and the most common of those is gondoate (20:1). VLCFAs are synthesized as acyl-CoAs by the endoplasmic reticulum-localized elongase multiprotein complex. The so-called "condensing enzymes" are components of the elongase complex that catalyze the first reaction of the elongase cycle in which the two carbons that originate from malonyl-CoA are condensed to the growing acyl-CoA moiety. Studies have shown that in yeast two different condensing enzymes participate in the elongase complex, each with different specificity for the length of the acyl moiety. In Arabidopsis thaliana there appear to be even more enzymes that fulfil this role. 20 putative genes encoding for such enzymes have been identified. The KCS1 gene from Arabidopsis thaliana was expressed in yeast and its function as a fatty acid elongase condensing enzyme confirmed. In elongation assays performed in yeast microsomes KCS1 showed greatest activity toward C18:0-CoA and had some activity with 20:0, 22:0, and 24:0 substrates. The analysis of a KCS1 mutant demonstrated large decreases in C26 to C30 wax alcohols and aldehydes, showing involvement of the KCS1 gene in very long chain fatty acid and wax biosynthesis in vegetative tissues. When the KCS1 gene was cloned with a His6 tag and purified, it was found that the purified enzyme was most active with 16:0, 16:1, 18:0, and 20:0, but had very little activity with 18:1 and acyl chains longer than C20. Taken together with the earlier findings, KCS1 likely catalyzes early elongation steps in wax biosynthesis.
6. 3-oxobehenoyl-CoA + NADPH + H+ => (3R)-3-hydroxybehenoyl-CoA + NADP+ (EC 1.1.1.330; RXN-13299)
   enzyme: 3-oxo-behenoyl-CoA reductase [Arabidopsis thaliana], encoded by KCR1 (AT1G67730). Note: Very-long-chain fatty acids (VLCFAs) are synthesized as acyl-CoAs by the endoplasmic reticulum-localized elongase multiprotein complex. The KCR1 gene from Arabidopsis thaliana col is a homolog of the IFA38 gene from the yeast Saccharomyces cerevisiae and encodes one of the elongase proteins - very-long-chain 3-oxoacyl-CoA reductase. Complementation of the yeast IFA38 mutant by the Arabidopsis gene restored heterologous elongase activity similar to the native yeast gene. Complete loss of KCR1 function results in embryo lethality. Suppressed KCR activity, obtained by RNA interference, results in a reduction of cuticular wax load and affects VLCFA composition of sphingolipids, seed triacylglycerols, and root glycerolipids.
7. (3R)-3-hydroxybehenoyl-CoA => trans-docos-2-enoyl-CoA + H2O (EC 4.2.1.134; RXN-13303)
   enzyme: 3-hydroxy-behenoyl-CoA dehydratase [Arabidopsis thaliana], encoded by PAS2 (AT5G10480); located in endoplasmic reticulum membrane; evidence: PMID 20145257, 18799749. Note: Very-long-chain fatty acids (VLCFAs) are synthesized as acyl-CoAs by the endoplasmic reticulum-localized elongase multiprotein complex. The PAS2 gene from Arabidopsis thaliana col is a homolog of the PHS1 gene from the yeast Saccharomyces cerevisiae and encodes one of the elongase proteins - very-long-chain 3-hydroxyacyl-CoA dehydratase. Very-long-chain fatty acids are involved in developmental patterning in Arabidopsis. Complete loss of PAS2 is embryo lethal. However, PAS2 mutants that have leaky alleles (that still produce a small amount of wild-type protein) accumulate 3-hydroxy-acyl-CoA intermediates and suffer from developmental defects. The mutants were characterized by a general reduction of VLCFA pools in seed storage triacylglycerols, cuticular waxes, and complex sphingolipids. Expression of yeast PHS1 in the mutant complemented the developmental defects and prevented the accumulation of long chain bases. Conversely, expression of the PAS2 protein in PHS1 yeast mutant eliminated the cytokinesis defects and sphingolipid long chain base overaccumulation that are typical to that mutant. PAS2 is associated in the endoplasmic reticulum with the enoyl-CoA reductase CER10, the fourth enzyme of the elongase complex.
8. trans-docos-2-enoyl-CoA + NADPH + H+ => docosanoyl-CoA + NADP+ (EC 1.3.1.93; RXN-13307)
   enzyme: trans-docosan-2-enoyl-CoA reductase [Arabidopsis thaliana], encoded by CER10 (AT3G55360). Note: Very-long-chain fatty acids (VLCFAs) are synthesized as acyl-CoAs by the endoplasmic reticulum-localized elongase multiprotein complex. The CER10 gene from Arabidopsis thaliana is a homolog of the G-15113 gene from the yeast Saccharomyces cerevisiae and encodes one of the elongase proteins - very-long-chain enoyl-CoA reductase. Heterologous expression of the Arabidopsis gene in yeast resulted in complementation of the temperature-sensitive phenotype of the yeast G-15113 mutant. The Arabidopsis protein was even shown to interact physically with the Elo2p and Elo3p components of the yeast elongase complex. Analysis of CER10 mutants indicated that the enzyme is required for VLCFAs biosynthesis in the plant. Absence of the enzyme activity resulted in a reduction in the synthesis of all the VLCFA containing lipids, including cuticular waxes, seed triacylglycerols, and sphingolipids. Disruptions in the CER10 gene have profound effects on shoot growth and morphogenesis, largely as a result of the defect in sphingolipids synthesis.
9. docosanoyl-CoA + malonyl-CoA + H+ => 3-oxolignoceroyl-CoA + CO2 + coenzyme A (EC 2.3.1.199; RXN-13297)
   no enzyme is linked to this step in the database
10. 3-oxolignoceroyl-CoA + NADPH + H+ => (3R)-3-hydroxylignoceroyl-CoA + NADP+ (EC 1.1.1.330; RXN-13300)
   enzyme: 3-oxo-lignoceroyl-CoA reductase [Arabidopsis thaliana], encoded by KCR1 (AT1G67730). Note: Very-long-chain fatty acids (VLCFAs) are synthesized as acyl-CoAs by the endoplasmic reticulum-localized elongase multiprotein complex. The KCR1 gene from Arabidopsis thaliana col is a homolog of the IFA38 gene from the yeast Saccharomyces cerevisiae and encodes one of the elongase proteins - very-long-chain 3-oxoacyl-CoA reductase. Complementation of the yeast IFA38 mutant by the Arabidopsis gene restored heterologous elongase activity similar to the native yeast gene. Complete loss of KCR1 function results in embryo lethality. Suppressed KCR activity, obtained by RNA interference, results in a reduction of cuticular wax load and affects VLCFA composition of sphingolipids, seed triacylglycerols, and root glycerolipids.
11. (3R)-3-hydroxylignoceroyl-CoA => trans-lignocer-2-enoyl-CoA + H2O (EC 4.2.1.134; RXN-13304)
   enzyme: 3-hydroxy-lignoceroyl-CoA dehydratase [Arabidopsis thaliana], encoded by PAS2 (AT5G10480); located in endoplasmic reticulum membrane; evidence: PMID 20145257, 18799749. Note: Very-long-chain fatty acids (VLCFAs) are synthesized as acyl-CoAs by the endoplasmic reticulum-localized elongase multiprotein complex. The PAS2 gene from Arabidopsis thaliana col is a homolog of the PHS1 gene from the yeast Saccharomyces cerevisiae and encodes one of the elongase proteins - very-long-chain 3-hydroxyacyl-CoA dehydratase. Very-long-chain fatty acids are involved in developmental patterning in Arabidopsis. Complete loss of PAS2 is embryo lethal. However, PAS2 mutants that have leaky alleles (that still produce a small amount of wild-type protein) accumulate 3-hydroxy-acyl-CoA intermediates and suffer from developmental defects. The mutants were characterized by a general reduction of VLCFA pools in seed storage triacylglycerols, cuticular waxes, and complex sphingolipids. Expression of yeast PHS1 in the mutant complemented the developmental defects and prevented the accumulation of long chain bases. Conversely, expression of the PAS2 protein in PHS1 yeast mutant eliminated the cytokinesis defects and sphingolipid long chain base overaccumulation that are typical to that mutant. PAS2 is associated in the endoplasmic reticulum with the enoyl-CoA reductase CER10, the fourth enzyme of the elongase complex.
12. trans-lignocer-2-enoyl-CoA + NADPH + H+ => lignoceroyl-CoA + NADP+ (EC 1.3.1.93; RXN-13308)
   enzyme: trans-lignocero-2-enoyl-CoA reductase [Arabidopsis thaliana], encoded by CER10 (AT3G55360). Note: Very-long-chain fatty acids (VLCFAs) are synthesized as acyl-CoAs by the endoplasmic reticulum-localized elongase multiprotein complex. The CER10 gene from Arabidopsis thaliana is a homolog of the G-15113 gene from the yeast Saccharomyces cerevisiae and encodes one of the elongase proteins - very-long-chain enoyl-CoA reductase. Heterologous expression of the Arabidopsis gene in yeast resulted in complementation of the temperature-sensitive phenotype of the yeast G-15113 mutant. The Arabidopsis protein was even shown to interact physically with the Elo2p and Elo3p components of the yeast elongase complex. Analysis of CER10 mutants indicated that the enzyme is required for VLCFAs biosynthesis in the plant. Absence of the enzyme activity resulted in a reduction in the synthesis of all the VLCFA containing lipids, including cuticular waxes, seed triacylglycerols, and sphingolipids. Disruptions in the CER10 gene have profound effects on shoot growth and morphogenesis, largely as a result of the defect in sphingolipids synthesis.
13. lignoceroyl-CoA + malonyl-CoA + H+ => 3-oxocerotoyl-CoA + CO2 + coenzyme A (EC 2.3.1.199; RXN-13296)
   enzyme: 3-oxo-cerotoyl-CoA synthase [Arabidopsis thaliana], encoded by CER6 (AT1G68530). Note: The seeds of Arabidopsis thaliana contain approximately 28% (w/w of total fatty acids) of very-long-chain fatty acids (VLCFAs), and the most common of those is gondoate (20:1). VLCFAs are synthesized as acyl-CoAs by the endoplasmic reticulum-localized elongase multiprotein complex. The so-called "condensing enzymes" are components of the elongase complex that catalyze the first reaction of the elongase cycle in which the two carbons that originate from malonyl-CoA are condensed to the growing acyl-CoA moiety. Studies have shown that in yeast two different condensing enzymes participate in the elongase complex, each with different specificity for the length of the acyl moiety. In Arabidopsis thaliana there appear to be even more enzymes that fulfil this role. 20 putative genes encoding for such enzymes have been identified. The CER6 gene from Arabidopsis thaliana appears to be involved in the production of C26 and longer VLCFAs for epicuticular waxes. Suppression of the gene in transgenic Arabidopsis plants nearly abolished stem wax accumulation, and resulted in conditional male sterility (the loss of pollen coat lipids can disrupt interactions with the stigma, inhibiting pollen hydration and causing sterility). In addition, the predominant VLCFA wax components found in the mutants were only 24 carbon long, while those found in natural waxes are up to 34 carbons in length, suggesting that CER6 is required for elongation of C24 VLCFAs. Thus, CER6 is believed to be the major condensing enzyme for stem wax and pollen coat lipid biosynthesis. The initial observations were confirmed by expression of the Arabidopsis CER6 gene in S. cerevisiae mutants lacking the indigenous long-chain 3-ketoacyl-CoA synthases. VLCFAs analysis of the complemented mutants detected only C24, C26 and C28 acids. The CER6 gene has been cloned and sequenced, and used for complementation of the original Arabidopsis mutants. CER6 is highly transcribed throughout development, exclusively in the epidermal cells. Light is essential for CER6 transcription, and osmotic stress and the presence of abscisic acid enhance CER6 transcript accumulation.
14. 3-oxocerotoyl-CoA + NADPH + H+ => (3R)-3-hydroxycerotoyl-CoA + NADP+ (EC 1.1.1.330; RXN-13301)
   enzyme: 3-oxo-cerotoyl-CoA reductase [Arabidopsis thaliana], encoded by KCR1 (AT1G67730). Note: Very-long-chain fatty acids (VLCFAs) are synthesized as acyl-CoAs by the endoplasmic reticulum-localized elongase multiprotein complex. The KCR1 gene from Arabidopsis thaliana col is a homolog of the IFA38 gene from the yeast Saccharomyces cerevisiae and encodes one of the elongase proteins - very-long-chain 3-oxoacyl-CoA reductase. Complementation of the yeast IFA38 mutant by the Arabidopsis gene restored heterologous elongase activity similar to the native yeast gene. Complete loss of KCR1 function results in embryo lethality. Suppressed KCR activity, obtained by RNA interference, results in a reduction of cuticular wax load and affects VLCFA composition of sphingolipids, seed triacylglycerols, and root glycerolipids.
15. (3R)-3-hydroxycerotoyl-CoA => trans-cerot-2-enoyl-CoA + H2O (EC 4.2.1.134; RXN-13305)
   enzyme: 3-hydroxy-cerotoyl-CoA dehydratase [Arabidopsis thaliana], encoded by PAS2 (AT5G10480); located in endoplasmic reticulum membrane; evidence: PMID 20145257, 18799749. Note: Very-long-chain fatty acids (VLCFAs) are synthesized as acyl-CoAs by the endoplasmic reticulum-localized elongase multiprotein complex. The PAS2 gene from Arabidopsis thaliana col is a homolog of the PHS1 gene from the yeast Saccharomyces cerevisiae and encodes one of the elongase proteins - very-long-chain 3-hydroxyacyl-CoA dehydratase. Very-long-chain fatty acids are involved in developmental patterning in Arabidopsis. Complete loss of PAS2 is embryo lethal. However, PAS2 mutants that have leaky alleles (that still produce a small amount of wild-type protein) accumulate 3-hydroxy-acyl-CoA intermediates and suffer from developmental defects. The mutants were characterized by a general reduction of VLCFA pools in seed storage triacylglycerols, cuticular waxes, and complex sphingolipids. Expression of yeast PHS1 in the mutant complemented the developmental defects and prevented the accumulation of long chain bases. Conversely, expression of the PAS2 protein in PHS1 yeast mutant eliminated the cytokinesis defects and sphingolipid long chain base overaccumulation that are typical to that mutant. PAS2 is associated in the endoplasmic reticulum with the enoyl-CoA reductase CER10, the fourth enzyme of the elongase complex.
16. trans-cerot-2-enoyl-CoA + NADPH + H+ => cerotoyl-CoA + NADP+ (EC 1.3.1.93; RXN-13309)
   enzyme: trans-cerot-2-enoyl-CoA reductase [Arabidopsis thaliana], encoded by CER10 (AT3G55360). Note: Very-long-chain fatty acids (VLCFAs) are synthesized as acyl-CoAs by the endoplasmic reticulum-localized elongase multiprotein complex. The CER10 gene from Arabidopsis thaliana is a homolog of the G-15113 gene from the yeast Saccharomyces cerevisiae and encodes one of the elongase proteins - very-long-chain enoyl-CoA reductase. Heterologous expression of the Arabidopsis gene in yeast resulted in complementation of the temperature-sensitive phenotype of the yeast G-15113 mutant. The Arabidopsis protein was even shown to interact physically with the Elo2p and Elo3p components of the yeast elongase complex. Analysis of CER10 mutants indicated that the enzyme is required for VLCFAs biosynthesis in the plant. Absence of the enzyme activity resulted in a reduction in the synthesis of all the VLCFA containing lipids, including cuticular waxes, seed triacylglycerols, and sphingolipids. Disruptions in the CER10 gene have profound effects on shoot growth and morphogenesis, largely as a result of the defect in sphingolipids synthesis.

Genes (6): FAE1, KCS1, KCR1, PAS2, CER10, CER6
